STK33 (Homo sapiens): relations recorded in Comparative Toxicogenomics Database
Pathway Commons computed the links between genes from records about chemicals. Many just mean that two genes share a chemical or a treatment in the cited papers.

STK33 is affected by CGP 52608 [PMID 28238834]; N(alpha)-methyl-L-tryptophan [PMID 31054353]; S-(1,2-dichlorovinyl)-L-cysteine [PMID 35811015]; acrolein [PMID 32699268]; aflatoxin B1 [PMID 27153756, 30157460]; all-trans-retinoic acid [PMID 21934132, 23724009]; alpha-pinene [PMID 32699268]; aristolochic acid A [PMID 33212167]; benzo[a]pyrene [PMID 20106945, 21632981, 22316170, 27901495]; bis(2-ethylhexyl) phthalate [PMID 31163220]; copper(II) sulfate [PMID 19549813]; doxorubicin [PMID 29803840]; lipopolysaccharide [PMID 35811015]; methotrexate [PMID 24449571]; methylmercury chloride [PMID 28001369]; nickel sulfate [PMID 22714537]; ozone [PMID 32699268]; perfluorooctane-1-sulfonic acid [PMID 27153767]; propanal [PMID 26079696]; sodium arsenite [PMID 22714537]; sunitinib [PMID 31533062]; valproic acid [PMID 25979313, 29154799]; volatile organic compound [PMID 32699268].
STK33 is in a complex with RORA.